Regulated entity: PANX1
Type: protein
Organism: Homo sapiens
Identifier: Q96RD7
Protein name: Pannexin-1

Curated causal relations that act on it:
1. SRC (Proto-oncogene tyrosine-protein kinase Src) up-regulates the activity of PANX1 by phosphorylation at Tyr199 (KYPIVEQyLKTKKNS).
  Evidence (PMID 30814251; Homo sapiens): This work implicates SRC mediated PANX1 function in normal vascular hemodynamics and suggests that Tyr-198-phosphorylated PANX1 is involved in hypertensive vascular pathology. Using a PANX1 Tyr-198-specific antibody, SFK inhibitors, SRC knockdown, temperature-dependent SRC cells, and kinase assays, we found that PANX1-mediated ATP release and vasoconstriction involves constitutive phosphorylation of PANX1 Tyr-198 by SRC.
  Evidence (PMID 30814251; Homo sapiens, vascular smooth muscle cell): We recently identified amino acids 198-200 (YLK) on the PANX1 intracellular loop that are critical for α1-AR-mediated vasoconstriction and PANX1 channel function. We report herein that the YLK motif is contained within an SRC homology 2 domain and is directly phosphorylated by SRC proto-oncogene, nonreceptor tyrosine kinase (SRC) at Tyr198
  Evidence (PMID 30814251; Homo sapiens, coronary artery smooth muscle cell; done): We report herein that the YLK motif is contained within an SRC homology 2 domain and is directly phosphorylated by SRC proto-oncogene, nonreceptor tyrosine kinase (SRC) at Tyr198. Using a PANX1 Tyr198-specific antibody, SFK inhibitors, SRC knockdown, temperature-dependent SRC cells, and kinase assays, we found that PANX1-mediated ATP release and vasoconstriction involves constitutive phosphorylation of PANX1 Tyr198 by SRC.